Organism: Homo sapiens
Source: HTRIdb
Content: experimentally verified transcription factor binding to human genes, grouped by technique and paper

Chromatin Immunoprecipitation, PMID 17213822 (1):
- BAX (BCL2 associated X, apoptosis regulator)

Chromatin Immunoprecipitation, PMID 19522008 (2):
MYC, GFI1B

Transcription factor: GFI1 (growth factor independent 1 transcriptional repressor)
